MRPL12 (mitochondrial ribosomal protein L12)
Signalling relations curated in SPIKE. Organism: Homo sapiens.

Interacts with: IKBKE (Y2H) [PMID 17145710, 17353931]; TMEM51 (Y2H) [PMID 16169070, 17145710]; RELA (Y2H) [PMID 14743216, 17145710]; MRPL12 (Y2H) [PMID 16169070]; MRPL12 (Y2H) [PMID 16169070]